Organism: Synechococcus elongatus (strain ATCC 33912 / PCC 7942 / FACHB-805) (Anacystis nidulans R2)

Member: Anhydro-N-acetylmuramic acid kinase, gene anmK (Synpcc7942_1093), UniProt Q31P96, EC 2.7.1.170
  1,6-anhydro-N-acetyl-beta-muramate + ATP + H2O = N-acetyl-D-muramate 6-phosphate + ADP + H(+) [RHEA:24952]
  Function: Catalyzes the specific phosphorylation of 1,6-anhydro-N-acetylmuramic acid (anhMurNAc) with the simultaneous cleavage of the 1,6-anhydro ring, generating MurNAc-6-P. Is required for the utilization of anhMurNAc either imported from the medium or derived from its own cell wall murein, and thus plays a role in cell wall recycling.
  Evidence for the pathway: by sequence model

Pathway: peptidoglycan recycling (cell wall biogenesis) in Synechococcus elongatus (strain ATCC 33912 / PCC 7942 / FACHB-805) (Anacystis nidulans R2).
